Organism: Mus musculus (Mouse)

Sub-pathway: protein N(6)-(lipoyl)lysine from lipoate
Step 2 of 2: Lipoyl amidotransferase LIPT1, mitochondrial, gene Lipt1, UniProt Q8VCM4, EC 2.3.1.200, 2.3.1.-
  (R)-lipoyl-5'-AMP + L-lysyl-[lipoyl-carrier protein] = N(6)-[(R)-lipoyl]-L-lysyl-[lipoyl-carrier protein] + AMP + 2 H(+) [RHEA:20473]
  N(6)-[(R)-lipoyl]-L-lysyl-[glycine-cleavage complex H protein] + L-lysyl-[lipoyl-carrier protein] => L-lysyl-[glycine-cleavage complex H protein] + N(6)-[(R)-lipoyl]-L-lysyl-[lipoyl-carrier protein] [RHEA:16413]
  Location: Mitochondrion

Pathway: protein lipoylation via exogenous pathway (protein modification) in Mus musculus (Mouse).
